bZIP transcription factor complex, ATF5-CEBPG
Organism: Homo sapiens
Complex Portal accession: CPX-6588
Assembly: Heterodimer

Transcription factor complex which binds to a specific DNA consensus sequence to regulate transcription. The DNA recognition sequence depends on the composition of the bZIP dimer with the complex either binding to the preferred region of one of the partners or to a novel bZIP cognate site.

Properties: Dimerization is mediated by the basic leucine-zipper (bZIP) 60-80 amino acid domain, consisting of a highly conserved DNA binding basic region and a more diversified leucine zipper dimerization region. The latter domain adopts an alpha helical structure where leucine, or leucine-like, side chains line up on the same side of the helix and interact with the alpha helix of the leucine zipper of the other family member to enable dimer formation. DNA binding specificity appears to be linked to low-affinity binding sites which guide transcription factors to their cognate target sites.

Gene Ontology: RNA polymerase II transcription regulatory region sequence-specific DNA binding (GO:0000977); RNA polymerase II transcription regulator complex (GO:0090575); nucleus (GO:0005634); DNA-binding transcription factor activity, RNA polymerase II-specific (GO:0000981); regulation of transcription by RNA polymerase II (GO:0006357)

Components:
- CEBPG (CCAAT/enhancer-binding protein gamma, UniProt P53567), 1 copy
- ATF5 (Cyclic AMP-dependent transcription factor ATF-5, UniProt Q9Y2D1), 1 copy

Evidence: physical interaction evidence used in manual assertion (ECO:0000353); intact:EBI-26586229
References: PMID 28186491, PMID 23661758